Model of eEF2 Activation by Hgh1, Cns1, and Hsp90

Organism: Plasmodium falciparum 3D7
Source: Malaria Parasite Metabolic Pathways (MPMP)

Category: Biochemistry > Post-translational - Chaperones and protein structure modifications

Proteins in the map:
- Cns1: PF3D7_0527500 (Hsc70-interacting protein)
- eEF2: PF3D7_1451100 (elongation factor 2)
- Hgh1: PF3D7_1425900 (protein hgh1, putative)
- Hsp90: PF3D7_0708400 (heat shock protein 90); PF3D7_1443900 (heat shock protein 90, putative)
